Erythropoietin and its derivatives: from tissue protection to immune regulation
Erythropoietin and its derivatives: from tissue protection to immune regulation. Bo Peng, et al. Cell Death Dis. 2020 Feb;11(2):79. PMC6997384, F1

EPO regulates the polarization of macrophages via shifting them to M2 phenotype and exerts anti-inflammatory effects. Activation of TLR on macrophages leads to upregulation of inflammatory mediators and polarization to M1 phenotype, which aggravates tissue injury. EPO shifts macrophages to M2 phenotype via EPOR/Jak2/STAT3/STAT6 signaling pathway in the presence of IL-4. Meanwhile, EPO inhibits NF-κB p65 activation via EPOR/Jak2/PI3K pathway. EPO also plays a vital role in clearing apoptotic cells and cell debris. S1P released from apoptotic cells and hypoxia upregulate EPO and EPOR expression via HIF complex. EPO signaling increases the levels of phagocytic receptors through PPARγ pathway and facilitates phagocytosis of apoptotic cells. EPO erythropoietin, TPR tissue-protective receptor, S1P sphingosine 1-phosphate, HIF hypoxia-inducible factor.

Possible Homo sapiens genes, matched automatically to the figure's text: EPO, IL4R, TPR, JAK2, JAK1, JAK3, STAT3, ARG1, MFGE8, MERTK, CD36, GAS6, CCL2, CCL11, CXCL1, CCL3, CEBPB, STAT6
Possible Mus musculus genes, matched automatically to the figure's text: Epo, Tpr, Jak2, Jak1, Jak3, Stat3, Mfge8, Mertk, Cd36, Gas6, Ccl2, Ccl11, Cxcl1, Ccl3, Cebpb, Stat6
